Families of one transporter superfamily:

1.A.132 - The Azolectin:Cytochrome C Pore (ACCP) Family
3.D.4 - The Proton-translocating Cytochrome Oxidase (COX) Superfamily

Together, these records describe Azolectin-Cytochrome c Pore-forming (ACCP) Superfamily (Transporter Classification Database).